MNXR132980: deoxyhypusine synthase

Reaction: putrescine + H(+) + [eIF5A-precursor]-deoxyhypusine = [eIF5A-precursor]-lysine + sym-homospermidine
Mass and charge balanced.
Compounds:
- putrescine (MNXM118; chebi:326268), C4H14N2, charge 2, SMILES [NH3+]CCCC[NH3+]
- H(+) (MNXM1; mnx:PROTON), H, charge 1, SMILES [H+]
- [eIF5A-precursor]-deoxyhypusine (MNXM726756; sabiorkM:9396), C11H22N4O2*2, charge 0, SMILES [*]NC(=O)C(CCCCNCCCCN)NC([*])=O
- [eIF5A-precursor]-lysine (MNXM17467; keggC:C07281), C7H13N3O2*2, charge 0, SMILES [*]NC(=O)[C@H](CCCCN)NC([*])=O
- sym-homospermidine (MNXM1778; chebi:57811), C8H24N3, charge 3, SMILES [NH3+]CCCC[NH2+]CCCC[NH3+]
EC numbers: 2.5.1.46 (deoxyhypusine synthase)

The same reaction in each source database:
- SABIO-RK 6835: Putrescine + [eIF5A-precursor]-deoxyhypusine = Homospermidine + [eIF5A-precursor]-lysine
